Organisms with evidence: Streptomyces lincolnensis, Homo sapiens, Cleretum bellidiforme, Mirabilis jalapa, Celosia cristata
Source: MetaCyc

Reactions in order:
1. 2 L-tyrosine + oxygen => 2 L-dopa
   enzyme: L-tyrosine monooxygenase, gene not recorded (protein tyrosinase); inhibited by phenylthiourea, oxygen, diethyldithiocarbamate
   enzyme: L-tyrosine monooxygenase [Streptomyces lincolnensis], encoded by lmbB2 (Q54355)
   enzyme: L-tyrosinase monooxygenase (soluble), gene not recorded; activated by sodium dodecyl sulfate
   enzyme: L-tyrosine monooxygenase, gene not recorded (protein subunit 1 tyrosinase + subunit 2 tyrosinase); cofactors: Cu2+; inhibited by 2-mercaptobenzothiazole, tropolone
   enzyme: L-tyrosinase monooxygenase (membrane-bound), gene not recorded; activated by sodium dodecyl sulfate
   enzyme: L-tyrosine monooxygenase [Homo sapiens], encoded by TYR (P14679); cofactors: Cu2+
2. 2 L-dopa + oxygen => 2 dopaquinone + 2 H2O (EC 1.10.3.-)
   enzyme: L-DOPA oxidase (membrane-bound), gene not recorded (protein tyrosinase); activated by sodium dodecyl sulfate
   enzyme: L-DOPA oxidase (soluble), gene not recorded (protein tyrosinase); activated by sodium dodecyl sulfate
   enzyme: L-dopa oxidase [Homo sapiens], encoded by TYR (P14679); cofactors: Cu2+
   enzyme: L-DOPA oxidase, gene not recorded (protein tyrosinase)
   enzyme: L-DOPA oxidase, gene not recorded (protein subunit 1 tyrosinase + subunit 2 tyrosinase); cofactors: Cu2+; inhibited by tropolone, 2-mercaptobenzothiazole
3. dopaquinone => H+ + leucodopachrome (spontaneous)
4. H+ + leucodopachrome + betalamate => betanidin + H2O (spontaneous)
5. UDP-α-D-glucose + betanidin => H+ + betanin + UDP (EC 2.4.1.-)
   enzyme: betanidin 5-O-glucosyltransferase [Cleretum bellidiforme], encoded by 5-GT (Q9SMG6); inhibited by 4,4'-diisothiocyanostilbene-2,2'-disulfonate, quercetin (competitive), p-chloromercuriphenylsulfonate, Cu2+
6. UDP-α-D-glucose + betanidin => H+ + gomphrenin I + UDP (EC 2.4.1.-)
   enzyme: betanidin 6-O-glucosyltransferase, gene not recorded; inhibited by quercetin (competitive), 4,4'-diisothiocyanostilbene-2,2'-disulfonate, diethylpyrocarbonate, p-chloromercuriphenylsulfonate, Cu2+
   enzyme: betanidin 6-O-glucosyltransferase [Cleretum bellidiforme], encoded by 6-GT
   follows step 4
7. UDP-α-D-glucose + leucodopachrome => H+ + cyclo-dopa 5-O-glucoside + UDP (EC 2.4.1.-)
   enzyme: UDPG:cyclo-DOPA 5-O-glucosyltransferase, gene not recorded
   enzyme: UDPG:cyclo-DOPA 5-O-glucosyltransferase [Mirabilis jalapa], encoded by cDOPA5GT
   enzyme: UDPG:cyclo-DOPA 5-O-glucosyltransferase [Celosia cristata], encoded by cDOPA5GT
   follows step 3
8. H+ + cyclo-dopa 5-O-glucoside + betalamate => betanin + H2O (spontaneous)

Genes (5): lmbB2, TYR, 5-GT, 6-GT, cDOPA5GT

Pathway name: betacyanin biosynthesis

Identifier: PWY-5399
Pathway class: Betalaine Alkaloid Biosynthesis
Part of: superpathway of betalain biosynthesis
Linked pathways: betanidin -> betanidin degradation; cyclo-dopa 5-O-glucoside -> amaranthin biosynthesis; L-tyrosine -> betalamic acid biosynthesis
Expected taxonomic range: Fungi; Caryophyllales
Expected taxonomic range: Fungi; Caryophyllales
